A KEGG ortholog group

Pathways:
- Neuroactive ligand-receptor interaction (map04080)
- Neuroactive ligand signaling (map04082)
- Glutamatergic synapse (map04724)
- map04900 (map04900)

Functional classification:
- KEGG Orthology (KO) > Brite Hierarchies > Protein families: signaling and cellular processes > Ion channels
- Ion channels > Ligand-gated channels > Glutamate (ionotropic)

The ortholog described above: glutamate receptor, ionotropic kainate 3
KEGG ortholog K05203
Symbol: GRIK3

Genes in model organisms:
- Homo sapiens (human): GRIK3
- Mus musculus (house mouse): Grik3
- Rattus norvegicus (rat): Grik3
- Danio rerio (zebrafish): grik3

Cross-references:
- GO: 0005234 0015277
- TC: 1.A.10.1

References:
- Schiffer HH et al. Rat GluR7 and a carboxy-terminal splice variant, GluR7b, are functional kainate receptor subunits with a low sensitivity to glutamate. Neuron 19:1141-6 (1997) PMID:9390526
